MNXR107206: RCH2NH2:acceptor oxidoreductase (deaminating)

Reaction: Reduced acceptor (MNXM1102419) + an aldehyde (MNXM277) + NH4(+) (MNXM729302) = RCH2NH2 (MNXM1363612) + Acceptor (MNXM8975) + H2O (WATER)
Not balanced or not checked.

The same reaction in each source database:
- KEGG R01854 (RCH2NH2:acceptor oxidoreductase (deaminating); aralkylamine:acceptor oxidoreductase (deaminating)): RCH2NH2 + H2O + Acceptor <=> Aldehyde + Ammonia + Reduced acceptor
